Model for the sterol-mediated proteolytic release  of SREBPs from membranes
A proteolytic pathway that controls the cholesterol content of  membranes, cells, and blood. Michael S. Brown, et al. Proc Natl Acad Sci U S A. 1999 Sep 28;96(20):11041-11048. PMC34238, F1

Model for the sterol-mediated proteolytic release of SREBPs from membranes. (Top) Release is initiated by Site-1 protease (S1P), a sterol-regulated protease that recognizes the SCAP/SREBP complex and cleaves SREBP in the luminal loop between two membrane-spanning sequences. SCAP allows Site-1 cleavage to be activated when cells are deprived of sterols, and it inhibits this process when sterols are abundant. (Middle) Once the two halves of SREBP are separated, a second protease, Site-2 protease (S2P), cleaves the NH2-terminal bHLH-Zip domain of SREBP at a site located within the membrane-spanning region. (Bottom) After the second cleavage, the NH2-terminal bHLH-Zip domain leaves the membrane, carrying three hydrophobic residues at its COOH-terminus. The protein enters the nucleus, where it activates target genes controlling lipid synthesis and uptake.
